Relations of Homo sapiens RPS2P9 in Comparative Toxicogenomics Database, through Pathway Commons

RPS2P9 is affected by temozolomide [PMID 31758290]; tunicamycin [PMID 29453283].